iSynCJ816: Nucleotides
Organism: Synechocystis sp. PCC 6803
3 reactions and 3 genes.
The model file names no subsystems; reactions are grouped by the subsystem or pathway that their identifiers have in BiGG, VMH, KEGG or MetaCyc, so a group may be only a fragment of its pathway.

1. 3'-Phospho-5'-adenylyl sulfate 3'-phosphohydrolase (BPNT2), EC 3.1.3.7
   H2O + 3'-Phosphoadenylyl sulfate => Adenosine 5'-phosphosulfate + Phosphate  (cytosol)
   Genes: SGL_RS16880

2. Nucleoside-diphosphate kinase (ATP dIDP) (NDPK10), EC 2.7.4.6
   ATP C10H12N5O13P3 + DIDP; 2'-deoxyinosine-5'-diphosphate(3-) <=> ADP C10H12N5O10P2 + DITP(4-)  (cytosol)
   Genes: SGL_RS12365

3. Sulfate adenylyltransferase (SADT), EC 2.7.7.4
   ATP C10H12N5O13P3 + H+ + Sulfate => Adenosine 5'-phosphosulfate + Diphosphate  (cytosol)
   Genes: sat